Ortholog: Vi polysaccharide biosynthesis protein TviA
KEGG ortholog K22914
Symbol: tviA

[Modules]
Salmonella enterica pathogenicity signature, Vi antigen (M00857)

[Functional classification]
KEGG Orthology (KO) > Not Included in Pathway or Brite > Unclassified: metabolism > Glycan metabolism

[References]
Winter SE et al. The TviA auxiliary protein renders the Salmonella enterica serotype Typhi RcsB regulon responsive to changes in osmolarity. Mol Microbiol 74:175-193 (2009) PMID:19703107
Waxin H et al. Identification of six open reading frames in the Salmonella enterica subsp. enterica ser. Typhi viaB locus involved in Vi antigen production. Res Microbiol 144:363-71 (1993) PMID:8248629
